Organism: Homo sapiens

Subunits:
Cytokine receptor common subunit gamma (IL2RG, UniProt P31785). Common subunit for the receptors for a variety of interleukins.
Interleukin-4 (IL4, UniProt P05112)
Interleukin-4 receptor subunit alpha (IL4R, UniProt P24394). Receptor for both interleukin 4 and interleukin 13. Couples to the JAK1/2/3-STAT6 pathway. The IL4 response is involved in promoting Th2 differentiation. The IL4/IL13 responses are involved in regulating IgE production and, chemokine and mucus production at sites of allergic inflammation. In certain cell types, can signal through activation of insulin receptor substrates, IRS1/IRS2.

Enzyme or complex: IL4-IL4R-IL2RG complex